Reaction: CTP (MNXM1103718) + (2R)-3-phosphoglycerate (MNXM727604) = Glyceric acid 1,3-biphosphate (MNXM1364465) + CDP
Not balanced or not checked.
Compounds:
- CTP (MNXM1103718; chebi:37563), C9H12N3O14P3, charge -4, SMILES NC1=NC(=O)N([C@@H]2O[C@H](COP(=O)([O-])OP(=O)([O-])OP(=O)([O-])[O-])[C@@H](O)[C@H]2O)C=C1
- (2R)-3-phosphoglycerate (MNXM727604; chebi:58272), C3H4O7P, charge -3, SMILES O=C([O-])[C@H](O)COP(=O)([O-])[O-]
- Glyceric acid 1,3-biphosphate (MNXM1364465; chebi:89363), C3H8O10P2, charge 0, SMILES O=C(OP(=O)(O)O)C(O)COP(=O)(O)O
- CDP (named as in the source reaction)

The same reaction in each source database:
- SABIO-RK: Glycerate 3-phosphate + CTP = Glycerate 1,3-bisphosphate + CDP

Names: phosphoglycerate kinase
EC numbers: 2.7.2.3 (phosphoglycerate kinase)
Source identifiers: SABIO-RK 7163
MetaNetX MNXR144451
